Regulon: GlnR regulon
Species: Lactococcus lactis subsp. lactis Il1403
Database: RegPrecise 3
Biological process: Nitrogen assimilation
Effector: Phosphorylated NtrB, signal histidine kinase
Regulator family: MerR
Regulator locus tag: L67158
Regulog: GlnR - Streptococcaceae
Regulator type: Transcription factor
Regulation mode: repressor
Size: 6 genes in 3 operons
Method: comparative genomics reconstruction; positions are relative to the first gene's start codon

Regulated operons:
Operon glnR-glnA
  Site: ATGTGAGAAAATCTCACAT at -77 (score 5.6)
  glnR (L67158): Nitrogen metabolism transcriptional regulator GlnR, MerR family
  glnA (L0118): Glutamine synthetase type I (EC 6.3.1.2)
Operon nrgA-nrgB
  Sites: ATGTTATGTTTTGTGACAT at -139 (score 5.6); GTGTTATATTTTATTACAT at -86 (score 5.6)
  nrgA (L0236): Ammonium transporter
  nrgB (L0235): Nitrogen regulatory protein PII
Operon glnP-glnQ
  Site: ATGTCAGAAAACCTAACAT at -207 (score 6)
  glnP (L165): Glutamine ABC transporter, permease and substrate-binding protein
  glnQ (L2385): Glutamine ABC transporter, ATP-binding protein
